Organism: Homo sapiens
Source: DisGeNet, disease

Members (4):
- COQ6, LZTR1, NF2, SMARCB1

Category: Schwannomatosis